Rhobtb1 (Rho-related BTB domain containing 1)
Mus musculus, UbiBrowser, known E3 ligase substrates

E3 family: BTB_OTHER

Substrates (1):
- Pde5a (phosphodiesterase 5A, cGMP-specific): PMID 30896450
